ModelSEED biochemistry: compounds

3-Glc-soyasapogenol E (cpd25709): formula C36H58O8, charge 0, mass 618.0; SMILES CC1(C)CC(=O)[C@]2(C)CC[C@]3(C)C(=CC[C@@H]4[C@@]5(C)CC[C@H](O[C@@H]6O[C@H](CO)[C@@H](O)[C@H](O)[C@H]6O)[C@](C)(CO)[C@@H]5CC[C@]43C)[C@@H]2C1; InChIKey ALXGAHXXVSWGDV-BYXXEIBDSA-N; synonyms soyasapogenol-E-3-O-B-glucoside; soyasapogenol-E-3-O-beta-D-glucoside; soyasapogenol-E-3-O-beta-glucoside; MetaCyc CPD-9492; reaction: UDP-glucose + Soyasapogenol E <=> UDP + H+ + 3-Glc-soyasapogenol E (rxn37402)
23-Glc-soyasapogenol E (cpd25710): formula C36H58O8, charge 0, mass 618.0; SMILES CC1(C)CC(=O)[C@]2(C)CC[C@]3(C)C(=CC[C@@H]4[C@@]5(C)CC[C@H](O)[C@](C)(CO[C@@H]6O[C@H](CO)[C@@H](O)[C@H](O)[C@H]6O)[C@@H]5CC[C@]43C)[C@@H]2C1; InChIKey ORBKYZVAOYYRJD-JPNGUODHSA-N; synonyms soyasapogenol E-23-O-B-glucoside; soyasapogenol E-23-O-beta-D-glucoside; soyasapogenol E-23-O-beta-glucoside; MetaCyc CPD-9493; reaction: UDP-glucose + Soyasapogenol E <=> UDP + H+ + 23-Glc-soyasapogenol E (rxn37403)
1,3,5-trimethoxybenzene (cpd25713): formula C9H12O3, charge 0, mass 168.0; SMILES COc1cc(OC)cc(OC)c1; InChIKey LKUDPHPHKOZXCD-UHFFFAOYSA-N; synonyms TMB; phloroglucinol trimethyl ether; sym-trimethoxybenzene; MetaCyc CPD-9500; reaction: S-Adenosyl-L-methionine + 1-Hydroxy-3,5-dimethoxybenzene <=> S-Adenosyl-homocysteine + H+ + 1,3,5-trimethoxybenzene (rxn25312)
2,3-dihydro-3-oxo-anthranilate (cpd25715): formula C7H6NO3, charge -1, mass 153.0; SMILES [NH3+][c-]1c(C(=O)[O-])cccc1=O; InChIKey COUMSKJSDNELQF-UHFFFAOYSA-M; synonyms 2,3-dihydro-3-oxo-anthranilic acid; MetaCyc CPD-9520
L-lactide (cpd25729): formula C6H8O4, charge 0, mass 144.0; SMILES CC1OC(=O)C(C)OC1=O; InChIKey JJTUDXZGHPGLLC-UHFFFAOYSA-N; MetaCyc CPD-9549; reaction: 2 H2O + L-lactide => 2 H+ + 2 L-Lactate (rxn25346)
2-amino-5-carbamoylpyridine (cpd25736): formula C6H7N3O, charge 0, mass 137.0; SMILES NC(=O)c1ccc(N)nc1; InChIKey ZLWYEPMDOUQDBW-UHFFFAOYSA-N; synonyms 6-amino-nicotinsaeureamid; 6-aminonicotinamide; aminonicotinamide; MetaCyc CPD-9571
6-OH-IAA-Val (cpd25740): formula C15H17N2O4, charge -1, mass 290.0; SMILES CC(C)[C@H](NC(=O)Cc1c[nH]c2cc(O)ccc12)C(=O)[O-]; InChIKey SEUUNRVBBVWRRE-AWEZNQCLSA-M; synonyms (6-hydroxy-indol-3-yl)acetyl-L-valine; 6-hydroxy-IAA-valine; 6-hydroxy-indole-3-acetyl-L-valine; 6-hydroxy-indole-3-acetyl-valine; N-(6-hydroxyinol-3-ylacetyl)-valine; MetaCyc CPD-9583; reaction: IAA-Val => 6-OH-IAA-Val (rxn25357)
6-OH-IAA-Phe (cpd25741): formula C19H17N2O4, charge -1, mass 338.0; SMILES O=C(Cc1c[nH]c2cc(O)ccc12)N[C@@H](Cc1ccccc1)C(=O)[O-]; InChIKey XYOSMXFVURVKBE-KRWDZBQOSA-M; synonyms (6-hydroxy-indol-3-yl)acetyl-L-phenylalanine; 6-hydroxy-IAA-phenylalanine; 6-hydroxy-indole-3-acetyl-phenylalanine; N-(6-hydroxyinol-3-ylacetyl)-phenylalanine; MetaCyc CPD-9584; reaction: IAA-Phe => 6-OH-IAA-Phe (rxn25358)
2-(3,4-dihydroxyphenyl)-5,7-dihydroxy-6-[4-hydroxy-6-methyl-5-oxo-3-(3,4,5-trihydroxy-6-methyloxan-2-yl)oxyoxan-2-yl]chromen-4-one (cpd25742): formula C27H26O14, charge -2, mass 576.0; SMILES C[C@@H]1O[C@@H](O[C@@H]2[C@@H](O)C(=O)[C@@H](C)O[C@H]2c2c([O-])cc3oc(-c4ccc(O)c(O)c4)cc(=O)c3c2[O-])[C@H](O)[C@H](O)[C@H]1O; InChIKey GKLSYIMLZDYQBJ-LRRIKIGNSA-L; synonyms 2''-O-alpha-rhamnosyl-6-C-(6-deoxy-xylo-hexos-4-ulosyl)luteolin; maysin; MetaCyc CPD-9588; reaction: Isoorientin 2''-O-rhamnoside <=> H2O + 2-(3,4-dihydroxyphenyl)-5,7-dihydroxy-6-[4-hydroxy-6-methyl-5-oxo-3-(3,4,5-trihydroxy-6-methyloxan-2-yl)oxyoxan-2-yl]chromen-4-one (rxn25363)
OxIAA-Phe (cpd25744): formula C19H17N2O4, charge -1, mass 338.0; SMILES O=C(CC1C(=O)Nc2ccccc21)N[C@@H](Cc1ccccc1)C(=O)[O-]; InChIKey GRYJISMAHTWQHT-WMCAAGNKSA-M; synonyms oxindole-3-acetyl-L-phenylalanine; oxindole-3-acetyl-phenylalanine; oxoindole-3-acetyl-phenylalanine; MetaCyc CPD-9595
OxIAA-Val (cpd25745): formula C15H17N2O4, charge -1, mass 290.0; SMILES CC(C)[C@H](NC(=O)CC1C(=O)Nc2ccccc21)C(=O)[O-]; InChIKey FSEDSDXBTJRCGH-HQVZTVAUSA-M; synonyms oxindole-3-acetyl-L-valine; oxindole-3-acetyl-valine; oxoindole-3-acetyl-valine; MetaCyc CPD-9596
rhodoquinone-10 (cpd25751): formula C58H89NO3, charge 0, mass 847.0; SMILES COC1=C(N)C(=O)C(C)=C(C/C=C(\C)CC/C=C(\C)CC/C=C(\C)CC/C=C(\C)CC/C=C(\C)CC/C=C(\C)CC/C=C(\C)CC/C=C(\C)CC/C=C(\C)CCC=C(C)C)C1=O; InChIKey WDVDSFZLRFLVJT-AVRCVIBKSA-N; synonyms RQ10; MetaCyc CPD-9613; reaction: H2O + NH3 + Ubidecarenone => CO2 + 7 H+ + rhodoquinone-10 (rxn25515)
1-hydroxy-6,7-dimethoxy-2-methylanthraquinone (cpd25753): formula C17H14O6, charge 0, mass 314.0; SMILES COc1cc2c(O)c3c(c(O)c2cc1OC)C(=O)C(C)=CC3=O; InChIKey BTCWHBFPZXMXIA-UHFFFAOYSA-N; synonyms robustaquinone B; MetaCyc CPD-9616; reaction: 1,7-dihydroxy-6-methoxy-2-methylanthraquinone => 1-hydroxy-6,7-dimethoxy-2-methylanthraquinone (rxn28439)
1,4-dihydroxy-7,8-dimethoxy-2-methyl-5,6-methylenedioxyanthraquinone (cpd25759): formula C18H14O8, charge 0, mass 358.0; SMILES COc1c2c(c3c(O)c4c(c(O)c3c1OC)C(=O)C(C)=CC4=O)OCO2; InChIKey WLCQFHXREFJTNH-UHFFFAOYSA-N; synonyms robustaquinone G; MetaCyc CPD-9621; reaction: 1,4,5-trihydroxy-6,7,8-trimethoxy-2-methylanthraquinone => 2 H+ + 1,4-dihydroxy-7,8-dimethoxy-2-methyl-5,6-methylenedioxyanthraquinone (rxn28438)
5-hydroxy-1,2,3,4-tetramethoxyanthraquinone (cpd25760): formula C18H16O7, charge 0, mass 344.0; SMILES COc1c(OC)c(OC)c2c(c1OC)C(=O)c1cccc(O)c1C2=O; InChIKey SRUJKEFCIXYWDT-UHFFFAOYSA-N; synonyms robustaquinone H; MetaCyc CPD-9622; reaction: 5-hydroxy-1,2,3,4-tetramethoxyanthraquinone => 1,7-dihydroxy-5,6,8-trimethoxyanthraquinone (rxn28431)
1,5,7-trihydroxy-6-methoxy-2-methylanthraquinone (cpd25761): formula C16H12O6, charge 0, mass 300.0; SMILES COc1c(O)cc2c(c1O)C(=O)c1ccc(C)c(O)c1C2=O; InChIKey IUQAZAAMCAPINP-UHFFFAOYSA-N; synonyms copareolatin 6-methylether; MetaCyc CPD-9623; reaction: 1,7-dihydroxy-6-methoxy-2-methylanthraquinone => 1,5,7-trihydroxy-6-methoxy-2-methylanthraquinone (rxn28440)
3-(-O-beta-glucosyl)-dioxindole-3-acetate (cpd25774): formula C16H18NO9, charge -1, mass 369.0; SMILES O=C([O-])CC1(O[C@@H]2O[C@H](CO)[C@@H](O)[C@H](O)[C@H]2O)C(=O)Nc2ccccc21; InChIKey DNQQEEOKVVSMQI-WWSROUDQSA-M; synonyms 3-(-O-beta-glucosyl)-dioxindole-3-acetic acid; Oxindole-3-acetyl-3-O-beta-glucose; dioxindole-3-acetyl-3-O-beta-glucose; MetaCyc CPD-9642; reaction: 3-OH-2-oxindole-3-acetate + Glucosylated-Glucose-Acceptors <=> 3-(-O-beta-glucosyl)-dioxindole-3-acetate (rxn46577)
MK-5 (cpd25798): formula C36H48O2, charge 0, mass 512.0; SMILES CC(C)=CCC/C(C)=C/CC/C(C)=C/CC/C(C)=C/CC/C(C)=C/CC1=C(C)C(=O)c2ccccc2C1=O; InChIKey HYPYXGZDOYTYDR-HAJWAVTHSA-N; synonyms MK5; menaquinone(5); menaquinone-5; MetaCyc CPD-9725
MK-3 (cpd25801): formula C26H32O2, charge 0, mass 376.0; SMILES CC(C)=CCC/C(C)=C/CC/C(C)=C/CC1=C(C)C(=O)c2ccccc2C1=O; InChIKey RCQDLJXVQRWEON-YEFHWUCQSA-N; synonyms MK3; menaquinone(3); menaquinone-3; MetaCyc CPD-9729
MK-2 (cpd25802): formula C21H24O2, charge 0, mass 308.0; SMILES CC(C)=CCC/C(C)=C/CC1=C(C)C(=O)c2ccccc2C1=O; InChIKey PTWSIIUEOFZCHW-NTCAYCPXSA-N; synonyms MK2; menaquinone(2); menaquinone-2; MetaCyc CPD-9730
lacinilene C (cpd25822): formula C15H18O3, charge 0, mass 246.0; SMILES CC(C)=C1CC(=O)C(C)(O)c2cc(O)c(C)cc21; InChIKey DEOCBMZBPMJVEW-UHFFFAOYSA-N; MetaCyc CPD-9754; reaction: 2,7-dihydroxycadalene <=> lacinilene C (rxn25431)
munjistin (cpd25823): formula C15H7O6, charge -1, mass 284.0; SMILES O=C1c2ccccc2C(=O)c2c1cc(O)c(C(=O)[O-])c2O; InChIKey PLDISGVCDWLKQC-UHFFFAOYSA-M; MetaCyc CPD-9759
hexacosane (cpd25824): formula C26H54, charge 0, mass 366.0; SMILES CCCCCCCCCCCCCCCCCCCCCCCCCC; InChIKey HMSWAIKSFDFLKN-UHFFFAOYSA-N; MetaCyc CPD-9763
tetracosane (cpd25825): formula C24H50, charge 0, mass 338.0; SMILES CCCCCCCCCCCCCCCCCCCCCCCC; InChIKey POOSGDOYLQNASK-UHFFFAOYSA-N; MetaCyc CPD-9764
octacosane (cpd25826): formula C28H58, charge 0, mass 394.0; SMILES CCCCCCCCCCCCCCCCCCCCCCCCCCCC; InChIKey ZYURHZPYMFLWSH-UHFFFAOYSA-N; MetaCyc CPD-9765
(Z)-hexadec-2-enoic acid (cpd25827): formula C16H29O2, charge -1, mass 254.0; SMILES CCCCCCCCCCCCC/C=C\C(=O)[O-]; InChIKey ZVRMGCSSSYZGSM-PFONDFGASA-M; synonyms (2Z)-hexadecenoate; cis-16:1delta2; cis-2-hexadecenoate; cis-hexadecenoic acid; MetaCyc CPD-9767
anteiso-heptacosanol (cpd25829): formula C27H56O, charge 0, mass 396.0; SMILES CCC(C)CCCCCCCCCCCCCCCCCCCCCCCO; InChIKey ZBNVMPVEBXTLJF-UHFFFAOYSA-N; MetaCyc CPD-9769
acetonedicarboxylate (cpd25835): formula C5H4O5, charge -2, mass 146.0; SMILES O=C([O-])CC(=O)CC(=O)[O-]; InChIKey OXTNCQMOKLOUAM-UHFFFAOYSA-L; synonyms 1,3-acetonedicarboxyate; 1,3-acetonedicarboxylic acid; 3-oxopentanedioate; 3-oxopentanedioic acid; beta-ketoglutaric Acid; MetaCyc CPD-9778; reaction: H+ + 1-Methylpyrrolinium + acetonedicarboxylate => CO2 + 4-(1-methyl-2-pyrrolidinyl)-3-oxobutanoate (rxn25443)
2-hydroxy behenic (cpd25837): formula C22H43O3, charge -1, mass 356.0; SMILES CCCCCCCCCCCCCCCCCCCCC(O)C(=O)[O-]; InChIKey RPGJJWLCCOPDAZ-UHFFFAOYSA-M; synonyms 2-OH-C20:0(1-); 2-hydroxy-22:0 fatty acid; 2-hydroxydocosanoate; 2-hydroxydocosanoic acid; DL-alpha-hydroxybehenic acid; alpha-hydroxybehenate; alpha-hydroxydocosanoate; MetaCyc CPD-9780; ChEBI 76722; reaction: O2 + 2 H+ + Docosanoate + 2 Fe(II)-[cytochrome b5] <=> H2O + 2-hydroxy behenic + 2 Fe(III)-[cytochrome b5] (rxn51071)
3-Hydroxypalmitic acid (cpd25838): formula C16H31O3, charge -1, mass 272.0; SMILES CCCCCCCCCCCCCC(O)CC(=O)[O-]; InChIKey CBWALJHXHCJYTE-UHFFFAOYSA-M; synonyms 3-OH-C16:0(1-); 3-hydroxyhexadecanoate; 3-hydroxyhexadecanoic acid; 3-hydroxypalmitate; DL-beta-Hydroxypalmitic acid; beta-Hydroxypalmitic acid; beta-hydroxyhexadecanoate; beta-hydroxypalmitate; MetaCyc CPD-9781; ChEBI 76613; reaction: O2 + 3-Hydroxypalmitic acid + reduced [NADPH--hemoprotein reductase] <=> H2O + H+ + 3,16-dihydroxyhexadecanoate + oxidized [NADPH--hemoprotein reductase] (rxn51052)
2-aminoheptanedioic acid (cpd25841): formula C7H12NO4, charge -1, mass 175.0; SMILES [NH3+]C(CCCCC(=O)[O-])C(=O)[O-]; InChIKey JUQLUIFNNFIIKC-UHFFFAOYSA-M; synonyms 2-aminopimelate; DL- alpha -aminopimelate; DL- alpha-aminopimelic acid; DL-alpha-aminopimelate; DL-alpha-aminopimelic acid; alpha-aminiopimelic acid; alpha-aminopimelate; heptanedioic acid, 2-amino-; MetaCyc CPD-9793
4-hydroxy-8(Z)-sphingenine-20:1 (cpd25842): formula C38H73NO4, charge 0, mass 607.0; SMILES CCCCCCCCC/C=C\CCCCCCCCC(=O)N[C@@H](CO)[C@H](O)[C@H](O)CCC/C=C\CCCCCCCCC; InChIKey AQLOWDPGXBUYOU-GQMPPHKLSA-N; synonyms (8Z)-4-hydroxy-sphing-8-enine-20:1; (8Z)-4-hydroxy-sphing-8-enine-20:1 ceramide; (8Z)-4-hydroxy-sphing-8-enine-eicosenoic acid; 4-hydroxy-8(Z)-sphingenine-eicosenoic acid; 4-hydroxy-cis-8-sphingenine-20:1; 4-hydroxysphing-8(Z)-enine-20:1, ceramide; N-(icos-10-enoyl)-(8Z)-4-hydroxysphing-8-enine; eicosenoyl-(8Z)-4-hydroxy-sphing-8-enine; MetaCyc CPD-9797
4-hydroxy-8(E)-sphingenine-20:1 (cpd25843): formula C38H73NO4, charge 0, mass 607.0; SMILES CCCCCCCCC/C=C\CCCCCCCCC(=O)N[C@@H](CO)[C@H](O)[C@H](O)CCC/C=C/CCCCCCCCC; InChIKey AQLOWDPGXBUYOU-YEGINREOSA-N; synonyms (8E)-4-hydroxy-sphing-8-enine-20:1; (8E)-4-hydroxy-sphing-8-enine-20:1 ceramide; (8E)-4-hydroxy-sphing-8-enine-eicosenoic acid; 4-hydroxy-8(E)-sphingenine-eicosenoic acid; 4-hydroxy-trans-8-sphingenine-20:1; 4-hydroxysphing-8(E)-enine-20:1, ceramide; N-(icos-10-enoyl)-(8E)-4-hydroxysphing-8-enine; eicosenoyl-(8E)-4-hydroxy-sphing-8-enine; MetaCyc CPD-9798
4-hydroxy-8(Z)-sphingenine-22:0 (cpd25844): formula C40H79NO4, charge 0, mass 637.0; SMILES CCCCCCCCC/C=C\CCC[C@@H](O)[C@@H](O)[C@H](CO)NC(=O)CCCCCCCCCCCCCCCCCCCCC; InChIKey NKJMWDBSQFISEX-ZHXYDXRESA-N; synonyms (8Z)-4-hydroxy-sphing-8-enine-22:0; (8Z)-4-hydroxy-sphing-8-enine-22:0 ceramide; (8Z)-4-hydroxy-sphing-8-enine-behenic acid; (8Z)-4-hydroxy-sphing-8-enine-docosanoate; 4-hydroxy-8(Z)-sphingenine-behenic acid; 4-hydroxy-cis-8-sphingenine-22:0; 4-hydroxy-cis-8-sphingenine-docosanoate; 4-hydroxysphing-8(Z)-enine-22:0, ceramide; MetaCyc CPD-9801